Pathway: fatty acid biosynthesis
Organism: Nitratidesulfovibrio vulgaris (strain DSM 19637 / Miyazaki F) (Desulfovibrio vulgaris)

Class: Lipid metabolism

Member: Acyl carrier protein, gene acpP (DvMF_3099), UniProt B8DJF9
  Location: Cytoplasm
  Function: Carrier of the growing fatty acid chain in fatty acid biosynthesis.
  Evidence for the pathway: by sequence model
Member: Beta-ketoacyl-[acyl-carrier-protein] synthase III, gene fabH (DvMF_3101), UniProt B8DJG1, EC 2.3.1.180
  malonyl-[ACP] + acetyl-CoA + H(+) = 3-oxobutanoyl-[ACP] + CO2 + CoA [RHEA:12080]
  Location: Cytoplasm
  Evidence for the pathway: by sequence model
